Increase, Mitochondrial dysfunction leads to Altered, Ca2+-calmodulin activated signal transduction
Key event relationship 1311, AOP-Wiki
Upstream event: Increase, Mitochondrial dysfunction
Downstream event: Altered, Ca2+-calmodulin activated signal transduction

Part of:
- Nicotinic acetylcholine receptor activation contributes to abnormal foraging and leads to colony death/failure 1 (AOP 77)
- Nicotinic acetylcholine receptor activation contributes to abnormal foraging and leads to colony loss/failure (AOP 87)